Organism: Homo sapiens
Source: scConnect, family

Members (16):
- CYP2A13, CYP2A6, CYP2A7, CYP2B6, CYP2C18, CYP2C19, CYP2C8, CYP2C9, CYP2D6, CYP2E1, CYP2F1, CYP2J2, CYP2R1, CYP2S1, CYP2U1, CYP2W1

Category: CYP2 family